Reaction: H+ + Serine <-> H+ + Serine (SABIO-RK)

Enterococcus hirae: enzyme, EHR_12560 (I6TD45). Source: Accumulation of neutral amino acids by Streptococcus faecalis. Energy coupling by a proton-motive force (PMID 4129287).
  - Serine + H+ => H+ + Serine; pH 7, 25 °C; Vmax 2.833e-07 mol s^-1 g^-1, Km(Serine) 0.0001 M
  - H+ + Serine => H+ + Serine